Category: USHER SYNDROME, TYPE ID
Organism: Homo sapiens
Source: DisGeNet, disease

Members (2):
1. CDH23, PCDH15